Regulon: YhcF regulon
Organism: Ruminococcus gnavus ATCC 29149
Source: RegPrecise 3
Regulator type: Transcription factor
Size: 3 genes in 1 operons
Method: comparative genomics reconstruction; positions are relative to the first gene's start codon
Biological process: Multidrug resistance; Multidrug efflux
Regulator family: GntR/Others
Regulator locus tag: RUMGNA_02108
Regulog: YhcF - Clostridia-3

Regulated operons:
- yhcF-yhcG-yhcI. Site: ATTGTATTACATATATAGTACAGT at -53 (score 6). Genes: yhcF (RUMGNA_02108): Transcriptional regulator, GntR family; yhcG (RUMGNA_02107): ABC-type multidrug transport system, ATPase component; yhcI (RUMGNA_02106): ABC-type multidrug transport system, permease component.
